Pathway: L-methionine biosynthesis via salvage pathway
Organism: Methylorubrum populi (strain ATCC BAA-705 / NCIMB 13946 / BJ001) (Methylobacterium populi)

Class: Amino-acid biosynthesis

Sub-pathway: L-methionine from S-methyl-5-thio-alpha-D-ribose 1-phosphate
Step 1 of 6: Methylthioribose-1-phosphate isomerase, gene mtnA (Mpop_0641), UniProt B1ZL76, EC 5.3.1.23
  5-(methylsulfanyl)-alpha-D-ribose 1-phosphate = 5-(methylsulfanyl)-D-ribulose 1-phosphate [RHEA:19989]
  Evidence for the pathway: by sequence model
